Organism: Burkholderia pseudomallei (strain 668)

Sub-pathway: riboflavin from 2-hydroxy-3-oxobutyl phosphate and 5-amino-6-(D-ribitylamino)uracil
Step 1 of 2: 6,7-dimethyl-8-ribityllumazine synthase, gene ribH (BURPS668_3017), UniProt A3NCF9, EC 2.5.1.78
  (2S)-2-hydroxy-3-oxobutyl phosphate + 5-amino-6-(D-ribitylamino)uracil = 6,7-dimethyl-8-(1-D-ribityl)lumazine + phosphate + 2 H2O + H(+) [RHEA:26152]
  Function: Catalyzes the formation of 6,7-dimethyl-8-ribityllumazine by condensation of 5-amino-6-(D-ribitylamino)uracil with 3,4-dihydroxy-2-butanone 4-phosphate. This is the penultimate step in the biosynthesis of riboflavin.
  Evidence for the pathway: by sequence model

Pathway: riboflavin biosynthesis (cofactor biosynthesis) in Burkholderia pseudomallei (strain 668).
